Regulated entity: CRYBB1
Type: protein
Organism: Homo sapiens
Identifier: P53674
Protein name: Beta-crystallin B1

Curated causal relations that act on it:
- CRYBB2 (Beta-crystallin B2) up-regulates the activity of CRYBB1 by binding.
  Evidence (PMID 16319073; Homo sapiens): At high concentrations or in the lens, βB2-crystallin forms hetero-oligomers with other β-crystallins. These oligomeric β-crystallins further participate in the formation of a supramolecular assembly that is important in lens function-lens transparency.